Reaction: cyanidin 3-O-beta-D-glucoside + 1-O-(4-hydroxy-3-methoxybenzoyl)-beta-D-glucose = cyanidin 3,5-di-O-beta-D-glucoside + vanillate
Mass and charge balanced.

The same reaction in each source database:
- MetaCyc: cyanidin-3-O-beta-D-glucoside + 1-O-vanilloyl-beta-D-glucose => cyanidin 3,5-di-O-beta-D-glucoside + vanillate

Names: cyanidin 3-O-glucoside 5-O-glucosyltransferase (acyl-glucose)
EC numbers: 2.4.1.299 (cyanidin 3-O-glucoside 5-O-glucosyltransferase (acyl-glucose))
Source identifiers: MetaCyc RXN-13970
MetaNetX MNXR197477
